Pathway figure: PI3K Enters Beta-Testing
Paper: PI3K Enters Beta-Testing. Adam J. Shaywitz, et al. Cell Metab. ;8(3):179-181. PMC3389549, F1

Caption: (A) Under conditions where PTEN is present, Akt is activated predominantly by the RTK-p110α pathway, as occurs in the liver after insulin stimulation. Insulin-induced activation of Akt results in the phosphorylation of FOXO transcription factors and ultimately, the inhibtion of target gene expression. However, p110β is required for full repression of glucoeneogenic gene expression (e.g., the PEPCK gene) by insulin, suggesting that this isoform activates downstream kinases in addition to Akt and/or regulates transcription factors in addition to FOXO. The specific activation of non-Akt kinases by p110β may require either the generation of spacially restricted pools of PIP3 within the cell or the generation of quantities of PIP3 exceeding those required for Akt activation.(B) Under conditions where PTEN expression is reduced, as occurs in many human tumors, the basal level of PIP3 is increased due to unopposed p110β activity. These increased basal levels of PIP3 result in increased Akt activity and increased cell growth. In both scenarios (A and B) p110β may also function in a PIP3-independent manner such that its catalytic activity is not required for regulation of downstream signaling. In this model, p110β serves as a “molecular scaffold” for recruiting additional catalytically active signaling molecules. See text for further details.
